Ortholog: isonocardicin synthase
KEGG ortholog K19104
Symbol: nat
EC: 2.5.1.38

## Reactions catalysed
  S-Adenosyl-L-methionine + Nocardicin E <=> 5'-Methylthioadenosine + Isonocardicin A (R03072)
  S-Adenosyl-L-methionine + Nocardicin G <=> 5'-Methylthioadenosine + Isonocardicin C (R10881)

## Pathways
  Monobactam biosynthesis (map00261)
  Metabolic pathways (map01100)
  Biosynthesis of secondary metabolites (map01110)

## Modules
  Nocardicin A biosynthesis, L-pHPG + arginine + serine => nocardicin A (M00736)

## Functional classification
  KEGG Orthology (KO) > Brite Hierarchies > Protein families: metabolism > Polyketide biosynthesis proteins
  Enzymes > 2. Transferases > 2.5  Transferring alkyl or aryl groups, other than methyl groups > 2.5.1  Transferring alkyl or aryl groups, other than methyl groups (only sub-subclass identified to date) > 2.5.1.38  isonocardicin synthase
  Polyketide biosynthesis proteins > Nonribosomal peptide tailoring proteins > Others

## Cross-references
  GO: 0050007

## References
  Reeve AM et al. Purification, characterization, and cloning of an S-adenosylmethionine-dependent 3-amino-3-carboxypropyltransferase in nocardicin biosynthesis. J Biol Chem 273:30695-703 (1998) PMID:9804844
  Gunsior M et al. The biosynthetic gene cluster for a monocyclic beta-lactam antibiotic, nocardicin A. Chem Biol 11:927-38 (2004) doi:10.1016/j.chembiol.2004.04.012
